# PDE3B (phosphodiesterase 3B)

Organism: Homo sapiens
Source: PhosphoSitePlus regulatory sites

Modified sites with a known effect (2):
- S295 phosphorylation: VIRPRRRsSCVSLGE | function: enzymatic activity, induced | note: activation by insulin | PMID 26031333
- S318 phosphorylation: CKIFRRPsLPCISRE | function: molecular association, regulation; enzymatic activity, induced | protein binding: 14-3-3 beta (induced); 14-3-3 eta (induced) | PMID 17255105

Protein type: EC 3.1.4.17; Membrane protein, integral; Membrane protein, multi-pass; Nucleotide Metabolism - purine; Phosphodiesterase
UniProt: Q13370
